ZDB-PUB-190301-1 prdm12b
GO-CAM causal activity model. Organism: Danio rerio.
Gene products: bhlhe22, prdm12b

Activities:
1. activity of prdm12b [PMID 30813944]
   is causally upstream of or within negative regulation of transcription by RNA polymerase II [PMID 30813944]
2. protein binding, enabled by bhlhe22 [PMID 30813944]
   input: prdm12b [PMID 30813944]